Reaction: octanoyl-CoA + 4 NADH + 4 acetyl-CoA + 3 FADH2 + 10 H(+) = 3 FAD + (9Z)-hexadecenoyl-CoA + 4 CoA + 4 NAD(+) + 4 H2O
Mass and charge balanced.
Compounds:
- octanoyl-CoA (MNXM1093479; chebi:57386), C29H46N7O17P3S, charge -4, SMILES CCCCCCCC(=O)SCCNC(=O)CCNC(=O)[C@H](O)C(C)(C)COP(=O)([O-])OP(=O)([O-])OC[C@H]1O[C@@H](N2C=NC3=C2N=CN=C3N)[C@H](O)[C@@H]1OP(=O)([O-])[O-]
- NADH (MNXM10; chebi:57945), C21H27N7O14P2, charge -2, SMILES NC(=O)C1=CN([C@@H]2O[C@H](COP(=O)([O-])OP(=O)([O-])OC[C@H]3O[C@@H](N4C=NC5=C4N=CN=C5N)[C@H](O)[C@@H]3O)[C@@H](O)[C@H]2O)C=CC1
- acetyl-CoA (MNXM1104266; chebi:57288), C23H34N7O17P3S, charge -4, SMILES CC(=O)SCCNC(=O)CCNC(=O)[C@H](O)C(C)(C)COP(=O)([O-])OP(=O)([O-])OC[C@H]1O[C@@H](N2C=NC3=C2N=CN=C3N)[C@H](O)[C@@H]1OP(=O)([O-])[O-]
- FADH2 (MNXM1105762; chebi:58307), C27H33N9O15P2, charge -2, SMILES CC1=CC2=C(C=C1C)N(C[C@H](O)[C@H](O)[C@H](O)COP(=O)([O-])OP(=O)([O-])OC[C@H]1O[C@@H](N3C=NC4=C3N=CN=C4N)[C@H](O)[C@@H]1O)C1=C(N2)C(=O)NC(=O)N1
- H(+) (MNXM1; mnx:PROTON), H, charge 1, SMILES [H+]
- FAD (MNXM1364149; chebi:57692), C27H33N9O15P2, charge 0, SMILES CC1=CC2=C(C=C1C)N(C[C@H](O)[C@H](O)[C@H](O)COP(=O)(O)OP(=O)(O)OC[C@H]1O[C@@H](N3C=NC4=C3N=CN=C4N)[C@H](O)[C@@H]1O)C1=NC(=O)NC(=O)C1=N2
- (9Z)-hexadecenoyl-CoA (MNXM1364251; chebi:61540), C37H60N7O17P3S, charge -4, SMILES CCCCCC/C=C\CCCCCCCC(=O)SCCNC(=O)CCNC(=O)[C@H](O)C(C)(C)COP(=O)([O-])OP(=O)([O-])OC[C@H]1O[C@@H](N2C=NC3=C2N=CN=C3N)[C@H](O)[C@@H]1OP(=O)([O-])[O-]
- CoA (MNXM727276; chebi:57287), C21H32N7O16P3S, charge -4, SMILES CC(C)(COP(=O)([O-])OP(=O)([O-])OC[C@H]1O[C@@H](N2C=NC3=C2N=CN=C3N)[C@H](O)[C@@H]1OP(=O)([O-])[O-])[C@@H](O)C(=O)NCCC(=O)NCCS
- NAD(+) (MNXM8; chebi:57540), C21H26N7O14P2, charge -1, SMILES NC(=O)C1=CC=C[N+]([C@@H]2O[C@H](COP(=O)([O-])OP(=O)([O-])OC[C@H]3O[C@@H](N4C=NC5=C4N=CN=C5N)[C@H](O)[C@@H]3O)[C@@H](O)[C@H]2O)=C1
- H2O (WATER; mnx:WATER), H2O, charge 0, SMILES [H]O[H]

The same reaction in each source database:
- BiGG: 4 Acetyl-CoA + 3 Flavin adenine dinucleotide reduced + 4 H+ + 4 Nicotinamide adenine dinucleotide - reduced + Octanoyl-CoA (n-C8:0CoA) = 4 Coenzyme A + 3 Flavin adenine dinucleotide oxidized + 4 H2O H2O + 4 Nicotinamide adenine dinucleotide + Hexadecenoyl-CoA (n-C16:1CoA)
- VMH: 4 Water + 4 Nicotinamide adenine dinucleotide + 4 Coenzyme A + 3 Flavin adenine dinucleotide oxidized + Hexadecenoyl-CoA (n-C16:1CoA) => 4 h + 4 Nicotinamide adenine dinucleotide - reduced + 4 Acetyl-CoA + 3 Flavin adenine dinucleotide reduced + Octanoyl-CoA (n-C8:0CoA)

Names: Beta oxidation fatty acid

Source identifiers: BiGG FAOXC16180m, VMH FAOXC16180m
MetaNetX MNXR99302
